Organism: Homo sapiens
Source: PhosphoSitePlus kinase-substrate dataset
Notation: residue and position, then seven residues on each side, with modifiable residues in lower case

Substrates (2):
- CLTC (clathrin heavy chain): T606 ILGNQMFtHYDRAHI in Clathrin (in vivo and in vitro)
- TP63 (tumor protein p63): T46 TMSQsTQtNEFLsPE (in vitro); T281 QYVEDPItGRQSVLV in P53 (in vitro)

Kinase: GAK (cyclin G associated kinase)
